REV7/MAD2L2: the multitasking maestro emerges as a barrier to recombination
REV7/MAD2L2: the multitasking maestro emerges as a barrier to recombination. Julian E Sale. EMBO J. 2015 Jun 12;34(12):1609-1611. PMC4475396, F1

(A) MAD2L2 helps coordinate nucleotide insertion opposite a lesion by Y-family polymerases with mismatch extension by REV3/Polζ during translesion synthesis. (B) MAD2L2 helps to prevent premature activation of the APC/C by sequestering CDH1. (C) The newly uncovered role for MAD2L2 in pathway choice during double-strand break repair. A highly stripped-down scheme of the DNA damage response showing the role of 53BP1 in limiting resection through recruitment of RIF1. Genetically, MAD2L2 appears to act downstream of RIF1. BRCA1 and phosphorylated CtIP prevent RIF1 recruitment, allowing displacement of 53BP1, resection and recombination. Thus, in the absence of BRCA1, 53BP1 and MAD2L2 block resection. Removing either of these factors in BRCA1-deficient cells alleviates this block and can allow resection to proceed.

Text mining of the figure suggests these Homo sapiens genes: MAD2L2, POLN, RIF1, BRCA1, APC, CDH1, CDC20
